Automatic matches of the figure's words to Homo sapiens gene names (unchecked): SEMA4A, PLXND1, VEGFA, SEMA3C, CDH5, NRP1, ARF6, SH3BP1, RAC1, SEMA3D

Caption: The effects of PLXND1 signalling in vessel development and systemic sclerosis (SSc). These signalling pathways mediate antiangiogenesis: SEMA3C‐PLXND1/NRP1 signalling induces VE‐cadherin internalization and suppress VEGF signalling, then disrupts endothelial cell (EC) junctions, focal adhesions and cytoskeleton assembly; PLXND1 signalling induces soluble flt‐1 expression to negatively control vascular endothelial growth factor (VEGF) signalling; SEMA4A‐PLXND1 signalling inhibits EC migration by suppressing the VEGF signalling and integrin‐dependent cell adhesion; SEMA3E‐PLXND1 signalling activates Arf6 by GEP100, resulting in the disassembly of integrin‐mediated focal adhesions; SEMA3E‐PLXND1 signalling deactivates the R‐ras, induces ECs repulsion; SH3BP1 mediates the inactivation of Rac1 induced by SEMA3E‐PLXND1 signalling to initiate actin disassembly; SEMA3D‐PLXND1 signalling mediates the repulsion of ECs; this signalling pathway mediates angiogenesis: SEMA4A‐PLXND1signalling could enhance the expression of vascular endothelial growth factor‐A in infiltrating macrophages, thereby activating angiogenesis
Paper: Insights into the regulatory role of Plexin D1 signalling in cardiovascular development and diseases. Yi‐Fei Zhang, et al. J Cell Mol Med. 2021 May;25(9):4183-4194. PMC8093976, F3
Pathway figure: Insights into the regulatory role of Plexin D1 signalling in cardiovascular development and diseases
